two-component system, sensor kinase
KEGG ortholog K02486
EC: 2.7.13.3

Functional classification
- KEGG Orthology (KO) > Brite Hierarchies > Protein families: metabolism > Protein kinases
- KEGG Orthology (KO) > Brite Hierarchies > Protein families: signaling and cellular processes > Two-component system
- Enzymes > 2. Transferases > 2.7  Transferring phosphorus-containing groups > 2.7.13  Protein-histidine kinases > 2.7.13.3  histidine kinase
- Protein kinases > Histidine kinases > Other
- Two-component system > Other families > Unclassified

Cross-references
- COG: COG0642
- GO: 0000155
